the prc2 complex sets long-term gene silencing through modification of histone tails

Organism: Homo sapiens
Source: BioCarta (as imported by the Pathway Interaction Database) prc2pathway

Outcomes:
- histone deacetylation: positive regulators: PRC2 complex
- histone methylation: positive regulators: PRC2 complex
- gene silencing: positive regulators: PRC1/Histone H3

Steps (the source gives no order; links and order are inferred where one step's product is used by another):

Reaction 1: Complex assembly
Equation: PRC1 + Histone H3 {active} => PRC1/Histone H3
Compartment: nucleus
Where:
  PRC1 = complex of HPH1 (PHC1), HPC2 (CBX4), BMI1, RING1
  Histone H3 {active} = any of H3 histone 3A (H3-3A), H3 Histone 3B (H3-3B)
  PRC1/Histone H3 = complex of Histone H3 {active}, HPH1 (PHC1), HPC2 (CBX4), BMI1, RING1
Followed by: gene silencing

Members (14): BMI1, CBX4, EED, EZH2, H3-3A, H3-3B, HDAC1, HDAC2, PHC1, RBBP4, RBBP7, RING1, SUZ12, YY1